Practical pipeline for SE-based subtyping with recommended tools
Decoding cancer heterogeneity through super-enhancer landscapes: from subtype discovery to therapeutic opportunity. Shuyang Cai, et al. Brief Bioinform. 2025 Nov;26(6). PMC12599312, F5

A practical pipeline for SE-based subtyping with recommended tools. The pipeline shows parallel analytical paths for H3K27ac ChIP-seq and RNA-seq data. It details key steps: data preprocessing (quality control, alignment), feature construction (MACS2, ROSE, feature selection), subtype discovery (e.g. NMF, consensus clustering), subtype interpretation (differential, pathway analysis, etc.), and external validation (classifier building, wet-lab experiments)
